SynGO synapse annotation of Gria1
GO-CAM causal activity model. Organism: Rattus norvegicus.
Rationale: GluR1 detection with immuno EM in presynaptic glutamatergic terminals in neostriatum 8/9/2017 Pim - Only plasma membrane annotation made since relating to known function of the protein. - Based on the known transmembrane topology of the protein, the "integral component of ... membrane" term was chosen. Experimental description: Nine rats were deeply anaesthetized (700 mg chloral hydrate / kg) and perfused transcardially with 200 mL of PBS, followed by 300 mL of 4% paraformaldehyde and 0.1% glutaraldehyde in 0.1 m phosphate- NaOH buffer, pH 7.4 (PB).

Annotated activities:
1. activity of Gria1 [electron microscopy, immunodetection assay: PMID 15610164]
   occurs in: presynaptic active zone membrane (part of glutamatergic synapse (part of striatum)) [PMID 15610164]

Gene products: Gria1